COS5 (SGD:S000003922)
Organism: Saccharomyces cerevisiae S288C
Type: Gene Ontology causal activity model

Annotated activities:
- COS5 acts in protein transport to vacuole involved in ubiquitin-dependent protein catabolic process via the multivesicular body sorting pathway [mutant phenotype: PMID 25942624]
- COS5 has no recorded molecular function [no data found: GO_REF:0000015]
Other statements:
- COS5 (located in endosome) [direct assay: PMID 25942624]
- COS5 (located in fungal-type vacuole) [high throughput direct assay: PMID 14562095]